EC 4.1.1.9: malonyl-CoA decarboxylase (BRENDA) (part 2 of 7)
Reaction: malonyl-CoA = acetyl-CoA + CO2

Inhibitors (-):
- cerulenin has no effect in the iodoacetamide-treated enzyme; Saccharomyces cerevisiae [Kawaguchi 1982]
- high ionic strength inhibits; Saccharopolyspora erythraea [Hunaiti 1984]
- troglitazone, a specific peroxisome proliferator-activated receptor-gamma agonist, decreases MCD expression, no effect on MCD activity; Rattus norvegicus [Young 2001]
- ((3-phenylpropionyl)-[4-(2,2,2-trifluoro-1-hydroxy-1-trifluoromethylethyl)phenyl]amino)acetic acid; Homo sapiens [Cheng 2006a]
- ((3-phenylpropionyl)-[4-(2,2,2-trifluoro-1-hydroxy-1-trifluoromethylethyl)phenyl]amino)acetic acid methyl ester; Homo sapiens [Cheng 2006a]
- ((morpholine-4-carbonyl)-[4-(2,2,2-trifluoro-1-hydroxy-1-trifluoromethylethyl)phenyl]amino)acetic acid methyl ester; Homo sapiens [Cheng 2006a]
- (2E)-3-(5-methyl-4-(4-[2,2,2-trifluoro-1-hydroxy-1-(trifluoromethyl)ethyl]phenyl)isoxazol-3-yl)prop-2-enenitrile; Rattus norvegicus [Patel 2007]
- (2E)-3-(5-methyl-4-[4-[2,2,2-trifluoro-1-hydroxy-1-(trifluoromethyl)ethyl]phenyl]isoxazol-3-yl)prop-2-enenitrile; Homo sapiens [Li 2008]
- (2E)-3-[2-(1-methylethyl)-1-(4-[2,2,2-trifluoro-1-hydroxy-1-(trifluoromethyl)ethyl]phenyl)-4,5-dihydro-1H-imidazol-5-yl]prop-2-enenitrile; Rattus norvegicus [Patel 2007]
- (2E)-3-[2-(1-methylethyl)-1-[4-[2,2,2-trifluoro-1-hydroxy-1-(trifluoromethyl)ethyl]phenyl]-1H-imidazol-5-yl]prop-2-enenitrile; Homo sapiens [Li 2008]
- (2E)-3-[2-(1-methylpropyl)-1-[4-[2,2,2-trifluoro-1-hydroxy-1-(trifluoromethyl)ethyl]phenyl]-1H-imidazol-5-yl]prop-2-enoic acid; Homo sapiens [Li 2008]
- (2Z)-3-[2-(1-methylethyl)-1-[4-[2,2,2-trifluoro-1-hydroxy-1-(trifluoromethyl)ethyl]phenyl]-1H-imidazol-5-yl]prop-2-enenitrile; Homo sapiens [Li 2008]
- (4E)-2-(1-methylethyl)-3-(4-[2,2,2-trifluoro-1-hydroxy-1-(trifluoromethyl)ethyl]phenyl)-3,5-dihydro-4H-imidazol-4-one O-ethyloxime; Rattus norvegicus [Patel 2007]
- (4E)-2-(1-methylethyl)-3-(4-[2,2,2-trifluoro-1-hydroxy-1-(trifluoromethyl)ethyl]phenyl)-3,5-dihydro-4H-imidazol-4-one oxime; Rattus norvegicus [Patel 2007]
- (4E)-2-(1-methylethyl)-3-[4-[2,2,2-trifluoro-1-hydroxy-1-(trifluoromethyl)ethyl]phenyl]-3,5-dihydro-4H-imidazol-4-one O-(2-methylpropyl)oxime; Rattus norvegicus, Homo sapiens [Patel 2007, Li 2008]
- (4E)-2-(1-methylethyl)-3-[4-[2,2,2-trifluoro-1-hydroxy-1-(trifluoromethyl)ethyl]phenyl]-3,5-dihydro-4H-imidazol-4-one O-ethyloxime; Homo sapiens [Li 2008]
- (4E)-2-(1-methylethyl)-3-[4-[2,2,2-trifluoro-1-hydroxy-1-(trifluoromethyl)ethyl]phenyl]-3,5-dihydro-4H-imidazol-4-one O-methyloxime; Homo sapiens [Li 2008]
- (4E)-2-(1-methylethyl)-3-[4-[2,2,2-trifluoro-1-hydroxy-1-(trifluoromethyl)ethyl]phenyl]-3,5-dihydro-4H-imidazol-4-one O-phenyloxime; Homo sapiens [Li 2008]
- (4E)-2-(1-methylethyl)-3-[4-[2,2,2-trifluoro-1-hydroxy-1-(trifluoromethyl)ethyl]phenyl]-3,5-dihydro-4H-imidazol-4-one O-tert-butyloxime; Rattus norvegicus, Homo sapiens [Patel 2007, Li 2008]
- (4E)-2-(1-methylethyl)-3-[4-[2,2,2-trifluoro-1-hydroxy-1-(trifluoromethyl)ethyl]phenyl]-3,5-dihydro-4H-imidazol-4-one oxime; Homo sapiens [Li 2008]
- (isobutyryl-[4-(2,2,2-trifluoro-1-hydroxy-1-trifluoromethylethyl)phenyl]amino)acetic acid; Homo sapiens [Cheng 2006a]
- (isobutyryl-[4-(2,2,2-trifluoro-1-hydroxy-1-trifluoromethylethyl)phenyl]amino)acetic acid methyl ester; Homo sapiens [Cheng 2006a]
- 1,1,1,3,3,3-hexafluoro-2-(2-[4-[3-(2H-tetrazol-2-yl)phenyl]piperazin-1-yl]-1,3-thiazol-5-yl)propan-2-ol; Homo sapiens [Tang 2010]
- 1,1,1,3,3,3-hexafluoro-2-(2-[4-[3-(methylsulfonyl)phenyl]piperazin-1-yl]-1,3-thiazol-5-yl)propan-2-ol; Homo sapiens [Tang 2010]
- 1,1,1,3,3,3-hexafluoro-2-(2-[4-[3-(trifluoromethyl)phenyl]piperazin-1-yl]-1,3-thiazol-5-yl)propan-2-ol; Homo sapiens [Tang 2010]
- 1,1,1,3,3,3-hexafluoro-2-(2-[4-[4-(methylsulfonyl)phenyl]piperazin-1-yl]-1,3-thiazol-5-yl)propan-2-ol; Homo sapiens [Tang 2010]
- 1,1,1,3,3,3-hexafluoro-2-(2-[4-[4-(trifluoromethyl)phenyl]piperazin-1-yl]-1,3-thiazol-5-yl)propan-2-ol; Homo sapiens [Tang 2010]
- 1,1,1,3,3,3-hexafluoro-2-(2-[[4-(trifluoromethyl)phenyl]sulfonyl]-1,3-thiazol-5-yl)propan-2-ol; Homo sapiens [Tang 2010]
- 1,1,1,3,3,3-hexafluoro-2-(2-phenoxy-1,3-thiazol-5-yl)propan-2-ol; Homo sapiens [Tang 2010]
- 1,1,1,3,3,3-hexafluoro-2-(4-[(5E)-2-(1-methylethyl)-5-[(phenylperoxy)imino]-4,5-dihydro-1H-imidazol-1-yl]phenyl)propan-2-ol; Rattus norvegicus [Patel 2007]
- 1,1,1,3,3,3-hexafluoro-2-(4-[5-(1-hydroxyethyl)-2-(1-methylpropyl)-1H-imidazol-1-yl]phenyl)propan-2-ol; Rattus norvegicus [Patel 2007]
- 1,1,1,3,3,3-hexafluoro-2-(4-[5-(hydroxymethyl)-2-(1-methylethyl)-1H-imidazol-1-yl]phenyl)propan-2-ol; Rattus norvegicus [Patel 2007]
- 1,1,1,3,3,3-hexafluoro-2-(4-[5-(hydroxymethyl)-2-pyridin-4-yl-1H-imidazol-1-yl]phenyl)propan-2-ol; Rattus norvegicus [Patel 2007]
- 1,1,1,3,3,3-hexafluoro-2-(4-[5-[hydroxy(phenoxy)methyl]-2-(1-methylpropyl)-1H-imidazol-1-yl]phenyl)propan-2-ol; Rattus norvegicus [Patel 2007]
- 1,1,1,3,3,3-hexafluoro-2-(4-[5-[hydroxy(phenyl)methyl]-2-(1-methylpropyl)-1H-imidazol-1-yl]phenyl)propan-2-ol; Homo sapiens [Li 2008]
- 1,1,1,3,3,3-hexafluoro-2-[2-(1-phenylpiperidin-4-yl)-1,3-thiazol-5-yl]propan-2-ol; Homo sapiens [Tang 2010]
- 1,1,1,3,3,3-hexafluoro-2-[2-(4-phenylpiperazin-1-yl)-1,3-thiazol-5-yl]propan-2-ol; Homo sapiens [Tang 2010]
- 1,1,1,3,3,3-hexafluoro-2-[2-(4-phenylpiperidin-1-yl)-1,3-thiazol-5-yl]propan-2-ol; Homo sapiens [Tang 2010]
- 1,1,1,3,3,3-hexafluoro-2-[2-[(4-methylphenyl)sulfanyl]-1,3-thiazol-5-yl]propan-2-ol; Homo sapiens [Tang 2010]
- 1,1,1,3,3,3-hexafluoro-2-[2-[1-(3-fluorophenyl)piperidin-4-yl]-1,3-thiazol-5-yl]propan-2-ol; Homo sapiens [Tang 2010]
- 1,1,1,3,3,3-hexafluoro-2-[2-[1-(4-fluorophenyl)piperidin-4-yl]-1,3-thiazol-5-yl]propan-2-ol; Homo sapiens [Tang 2010]
- 1,1,1,3,3,3-hexafluoro-2-[2-[4-(2-fluorophenyl)-4-(2H-tetrazol-2-yl)piperidin-1-yl]-1,3-thiazol-5-yl]propan-2-ol; Homo sapiens [Tang 2010]
- 1,1,1,3,3,3-hexafluoro-2-[2-[4-(3-fluorophenyl)piperazin-1-yl]-1,3-thiazol-5-yl]propan-2-ol; Homo sapiens [Tang 2010]
- 1,1,1,3,3,3-hexafluoro-2-[2-[4-(3-fluorophenyl)piperidin-1-yl]-1,3-thiazol-5-yl]propan-2-ol; Homo sapiens [Tang 2010]
- 1,1,1,3,3,3-hexafluoro-2-[2-[4-(3-methoxyphenyl)piperazin-1-yl]-1,3-thiazol-5-yl]propan-2-ol; Homo sapiens [Tang 2010]
- 1,1,1,3,3,3-hexafluoro-2-[2-[4-(3-nitrophenyl)piperazin-1-yl]-1,3-thiazol-5-yl]propan-2-ol; Homo sapiens [Tang 2010]
- 1,1,1,3,3,3-hexafluoro-2-[2-[4-(4-fluorophenyl)piperazin-1-yl]-1,3-thiazol-5-yl]propan-2-ol; Homo sapiens [Tang 2010]
- 1,1,1,3,3,3-hexafluoro-2-[2-[4-(4-methoxyphenyl)piperazin-1-yl]-1,3-thiazol-5-yl]propan-2-ol; Homo sapiens [Tang 2010]
- 1,1,1,3,3,3-hexafluoro-2-[2-[4-(4-methylphenyl)piperazin-1-yl]-1,3-thiazol-5-yl]propan-2-ol; Homo sapiens [Tang 2010]
- 1,1,1,3,3,3-hexafluoro-2-[2-[4-(4-nitrophenyl)piperazin-1-yl]-1,3-thiazol-5-yl]propan-2-ol; Homo sapiens [Tang 2010]
- 1,1,1,3,3,3-hexafluoro-2-[4-[(4-methylphenyl)sulfanyl]phenyl]propan-2-ol; Homo sapiens [Tang 2010]
- 1,1,1,3,3,3-hexafluoro-2-[4-[2-(1-methylethyl)-4-(trifluoromethyl)-1H-imidazol-1-yl]phenyl]propan-2-ol; Homo sapiens [Li 2008]
- 1,1,1,3,3,3-hexafluoro-2-[4-[2-(1-methylethyl)-5-([[5-(1H-tetrazol-5-yl)pentyl]oxy]methyl)-1H-imidazol-1-yl]phenyl]propan-2-ol; Rattus norvegicus, Homo sapiens [Patel 2007, Li 2008]
- 1,1,1,3,3,3-hexafluoro-2-[4-[2-(1-methylethyl)-5-[[4-(1H-tetrazol-5-yl)butoxy]methyl]-1H-imidazol-1-yl]phenyl]propan-2-ol; Rattus norvegicus, Homo sapiens [Patel 2007, Li 2008]
- 1,1,1,3,3,3-hexafluoro-2-[4-[4-(hydroxymethyl)-2-(1-methylethyl)-1H-imidazol-1-yl]phenyl]propan-2-ol; Homo sapiens [Li 2008]
- 1,1,1,3,3,3-hexafluoro-2-[4-[5-(1-hydroxyethyl)-2-(1-methylpropyl)-1H-imidazol-1-yl]phenyl]propan-2-ol; Homo sapiens [Li 2008]
- 1,1,1,3,3,3-hexafluoro-2-[4-[5-(hydroxymethyl)-2-(1-methylethyl)-1H-imidazol-1-yl]phenyl]propan-2-ol; Homo sapiens [Li 2008]
- 1,1,1,3,3,3-hexafluoro-2-[4-[5-(hydroxymethyl)-2-(1-methylpropyl)-1H-imidazol-1-yl]phenyl]propan-2-ol; Homo sapiens [Li 2008]
- 1,1,1,3,3,3-hexafluoro-2-[4-[5-(hydroxymethyl)-2-pyridin-2-yl-1H-imidazol-1-yl]phenyl]propan-2-ol; Homo sapiens [Li 2008]
- 1,1,1,3,3,3-hexafluoro-2-[4-[5-(hydroxymethyl)-2-pyridin-4-yl-1H-imidazol-1-yl]phenyl]propan-2-ol; Homo sapiens [Li 2008]
- 1,1,1,3,3,3-hexafluoro-2-[4-[5-[[(1-methylethyl)amino]methyl]-2-(1-methylpropyl)-1H-imidazol-1-yl]phenyl]propan-2-ol; Homo sapiens [Li 2008]
- 1,1,1,3,3,3-hexafluoro-2-[4-[5-[[(2-methoxyethyl)amino]methyl]-2-(1-methylpropyl)-1H-imidazol-1-yl]phenyl]propan-2-ol; Rattus norvegicus, Homo sapiens [Patel 2007, Li 2008]
- 1,3-bis(2-methylpropyl)-1-[4-[2,2,2-trifluoro-1-hydroxy-1-(trifluoromethyl)ethyl]phenyl]urea; Homo sapiens [Li 2008]
- 1,3-diethyl-1-(8-hydroxyoctyl)-3-[4-[2,2,2-trifluoro-1-hydroxy-1-(trifluoromethyl)ethyl]phenyl]urea; Homo sapiens [Li 2008]
- 1,3-diethyl-1-[4-(1,1,1,3,3,3-hexafluoro-2-hydroxypropan-2-yl)phenyl]-3-(4-hydroxybutyl)urea; Homo sapiens [Singh 2009]
- 1,3-diethyl-3-(4-hydroxybutyl)-1-[4-(2,2,2-trifluoro-1-hydroxy-1-trifluoromethylethyl)phenyl]urea; Homo sapiens [Cheng 2006a]
- 1,3-dimethyl-1-(2-methylpropyl)butyl 3-[([5-[2,2,2-trifluoro-1-hydroxy-1-(trifluoromethyl)ethyl]-4,5-dihydroisoxazol-3-yl]carbonyl)amino]butanoate; Rattus norvegicus [Cheng 2006b]
- 1,3-dimethyl-1-(2-methylpropyl)butyl N-([5-[2,2,2-trifluoro-1-hydroxy-1-(trifluoromethyl)ethyl]-4,5-dihydroisoxazol-3-yl]carbonyl)-beta-alaninate; Rattus norvegicus [Cheng 2006b]
- 1-(2-cyanoethyl)-3-ethyl-1-[4-[2,2,2-trifluoro-1-hydroxy-1-(trifluoromethyl)ethyl]phenyl]urea; Homo sapiens [Li 2008]
- 1-(2-phenylethyl)-1-[4-[2,2,2-trifluoro-1-hydroxy-1-(trifluoromethyl)ethyl]phenyl]urea; Homo sapiens [Li 2008]
- 1-(5-methyl-4-[4-[2,2,2-trifluoro-1-hydroxy-1-(trifluoromethyl)ethyl]phenyl]isoxazol-3-yl)-3-(2-phenylethyl)urea; Homo sapiens [Li 2008]
- 1-(5-methyl-4-[4-[2,2,2-trifluoro-1-hydroxy-1-(trifluoromethyl)ethyl]phenyl]isoxazol-3-yl)-3-phenylurea; Homo sapiens [Li 2008]
- 1-(5-methyl-4-[4-[2,2,2-trifluoro-1-hydroxy-1-(trifluoromethyl)ethyl]phenyl]isoxazol-3-yl)butan-1-one; Homo sapiens [Li 2008]
- 1-[2-(1-methylpropyl)-1-[4-[2,2,2-trifluoro-1-hydroxy-1-(trifluoromethyl)ethyl]phenyl]-1H-imidazol-5-yl]butan-1-ol; Homo sapiens [Li 2008]
- 1-[3-(4-hydroxyphenyl)-5-(thiophen-3-yl)-4,5-dihydro-1H-pyrazol-1-yl]ethanone; Homo sapiens [Jagdale 2017]
- 1-[4-(1,1,1,3,3,3-hexafluoro-2-hydroxypropan-2-yl)phenyl]-1-methyl-3-phenylurea; Homo sapiens [Singh 2009]
- 1-[4-(1,1,1,3,3,3-hexafluoro-2-hydroxypropan-2-yl)phenyl]-3-phenylurea; Homo sapiens [Singh 2009]
- 1-[5-(1,1,1,3,3,3-hexafluoro-2-hydroxypropan-2-yl)-1,3-thiazol-2-yl]-4-phenyl-N-(2,2,2-trifluoroethyl)piperidine-4-carboxamide; Homo sapiens [Tang 2010]
- 1-[5-(1,1,1,3,3,3-hexafluoro-2-hydroxypropan-2-yl)-1,3-thiazol-2-yl]-4-phenylpiperidin-4-ol; Homo sapiens [Tang 2010]
- 1-[5-(1,1,1,3,3,3-hexafluoro-2-hydroxypropan-2-yl)-1,3-thiazol-2-yl]-4-phenylpiperidine-4-carbonitrile; Homo sapiens [Tang 2010]
- 1-[5-(1,1,1,3,3,3-hexafluoro-2-hydroxypropan-2-yl)-1,3-thiazol-2-yl]-4-phenylpiperidine-4-carboxamide; Homo sapiens [Tang 2010]
- 1-[5-(1,1,1,3,3,3-hexafluoro-2-hydroxypropan-2-yl)-1,3-thiazol-2-yl]-4-phenylpiperidine-4-carboxylic acid; Homo sapiens [Tang 2010]
- 1-[5-(1,1,1,3,3,3-hexafluoro-2-hydroxypropan-2-yl)-1,3-thiazol-2-yl]-N-(methylsulfonyl)-4-phenylpiperidine-4-carboxamide; Homo sapiens [Tang 2010]
- 1-[5-(1,1,1,3,3,3-hexafluoro-2-hydroxypropan-2-yl)-1,3-thiazol-2-yl]-N-methyl-4-phenylpiperidine-4-carboxamide; Homo sapiens [Tang 2010]
- 1-[5-(2,4-dibromophenyl)-3-(4-hydroxyphenyl)-4,5-dihydro-1H-pyrazol-1-yl]ethanone; Homo sapiens [Jagdale 2017]
- 1-[5-(2,4-dichlorophenyl)-3-(4-hydroxyphenyl)-4,5-dihydro-1H-pyrazol-1-yl]ethanone; Homo sapiens [Jagdale 2017]
- 1-[5-(2,4-difluorophenyl)-3-(4-hydroxyphenyl)-4,5-dihydro-1H-pyrazol-1-yl]ethanone; Homo sapiens [Jagdale 2017]
- 1-[5-(2,4-dimethoxyphenyl)-3-(4-hydroxyphenyl)-4,5-dihydro-1H-pyrazol-1-l]ethanone; Homo sapiens [Jagdale 2017]
- 1-[5-(3,4-dibromophenyl)-3-(4-hydroxyphenyl)-4,5-dihydro-1H-pyrazol-1-yl]ethanone; Homo sapiens [Jagdale 2017]
- 1-[5-(3,4-dichlorophenyl)-3-(4-hydroxyphenyl)-4,5-dihydro-1H-pyrazol-1-yl]ethanone; Homo sapiens [Jagdale 2017]
- 1-[5-(4-chlorophenyl)-3-(4-hydroxyphenyl)-4,5-dihydro-1H-pyrazol-1-yl]ethanone; Homo sapiens [Jagdale 2017]
- 1-[5-(4-hydroxyphenyl)-3-(thiophen-3-yl)-4,5-dihydro-1H-pyrazol-1-yl]ethanone; Homo sapiens [Jagdale 2017]
- 1-[5-(furan-3-yl)-3-(4-hydroxyphenyl)-4,5-dihydro-1H-pyrazol-1-yl]ethanone; Homo sapiens [Jagdale 2017]
- 1-benzyl-3-methyl-1-[4-[2,2,2-trifluoro-1-hydroxy-1-(trifluoromethyl)ethyl]phenyl]urea; Homo sapiens [Li 2008]
- 1-carbamoyl-1-[4-[2,2,2-trifluoro-1-hydroxy-1-(trifluoromethyl)ethyl]phenyl]piperidinium; Homo sapiens [Li 2008]
- 1-carbamoyl-1-[4-[2,2,2-trifluoro-1-hydroxy-1-(trifluoromethyl)ethyl]phenyl]pyrrolidinium; Homo sapiens [Li 2008]
- 1-cyclohexyl-3-(5-methyl-4-[4-[2,2,2-trifluoro-1-hydroxy-1-(trifluoromethyl)ethyl]phenyl]isoxazol-3-yl)urea; Homo sapiens [Li 2008]
- 1-ethyl-1-[4-(1,1,1,3,3,3-hexafluoro-2-hydroxypropan-2-yl)phenyl]-3,3-dimethylurea; Homo sapiens [Singh 2009]
- 1-ethyl-1-methylpropyl (3S)-3-[([5-[2,2,2-trifluoro-1-hydroxy-1-(trifluoromethyl)ethyl]-4,5-dihydroisoxazol-3-yl]carbonyl)amino]butanoate; Rattus norvegicus [Cheng 2006b]
- 1-ethyl-1-methylpropyl N-([5-[2,2,2-trifluoro-1-hydroxy-1-(trifluoromethyl)ethyl]-4,5-dihydroisoxazol-3-yl]carbonyl)-beta-alaninate; Rattus norvegicus [Cheng 2006b]
- 1-ethyl-3,3-dimethyl-1-[4-(2,2,2-trifluoro-1-hydroxy-1-trifluoromethylethyl)phenyl]urea; Homo sapiens [Cheng 2006a]
- 1-ethyl-3,3-dimethyl-1-[4-[2,2,2-trifluoro-1-hydroxy-1-(trifluoromethyl)ethyl]phenyl]urea; Homo sapiens [Li 2008]
- 1-ethyl-3-(4-hydroxybutyl)-1-(4-[2,2,2-trifluoro-1-hydroxy-1-(trifluoromethyl)ethyl]phenyl)urea; Rattus norvegicus [Patel 2007]
- 1-ethyl-3-methyl-1-(4-[2,2,2-trifluoro-1-hydroxy-1-(trifluoromethyl)ethyl]phenyl)urea; Rattus norvegicus [Patel 2007]
- 1-methoxy-3-methyl-1-[4-[2,2,2-trifluoro-1-hydroxy-1-(trifluoromethyl)ethyl]phenyl]urea; Homo sapiens [Li 2008]
- 1-methyl-3-phenyl-1-[4-(2,2,2-trifluoro-1-hydroxy-1-trifluoromethylethyl)phenyl]urea; Homo sapiens [Cheng 2006a]
- 1-methyl-3-phenyl-1-[4-[2,2,2-trifluoro-1-hydroxy-1-(trifluoromethyl)ethyl]phenyl]urea; Homo sapiens [Li 2008]
- 1-phenyl-3-[4-(2,2,2-trifluoro-1-hydroxy-1-trifluoromethylethyl)phenyl]urea; Homo sapiens [Cheng 2006a]
- 2,2'-dipyridyl; Anser sp. [Buckner 1976]
- 2,2,2-trifluoro-1-[4-(pyrrolidin-1-ylcarbonyl)phenyl]ethanone; Rattus norvegicus [Wallace 2007]
- 2-(4-[1-[3,4-bis(difluoromethoxy)phenyl]-2-(1-oxidopyridin-4-yl)ethyl]-3-methylphenyl)-1,1,1,3,3,3-hexafluoropropan-2-ol; Homo sapiens [Tang 2010]
- 2-(4-[5-[(butylamino)methyl]-2-(1-methylethyl)-1H-imidazol-1-yl]phenyl)-1,1,1,3,3,3-hexafluoropropan-2-ol; Homo sapiens [Li 2008]
- 2-(4-[5-[(butylamino)methyl]-2-(1-methylpropyl)-1H-imidazol-1-yl]phenyl)-1,1,1,3,3,3-hexafluoropropan-2-ol; Rattus norvegicus, Homo sapiens [Patel 2007, Li 2008]
- 2-(4-[5-amino-3-(1-methylethyl)isoxazol-4-yl]phenyl)-1,1,1,3,3,3-hexafluoropropan-2-ol; Rattus norvegicus [Patel 2007]
- 2-(4-[5-amino-3-[(2E)-but-2-en-1-yl]isoxazol-4-yl]phenyl)-1,1,1,3,3,3-hexafluoropropan-2-ol; Homo sapiens [Li 2008]
- 2-[([5-[2,2,2-trifluoro-1-hydroxy-1-(trifluoromethyl)ethyl]-4,5-dihydroisoxazol-3-yl]carbonyl)amino]ethyl (1Z)-2-methyl-N-(1-methylethyl)propanimidoate; Homo sapiens [Li 2008]
- 2-[1-[5-(1,1,1,3,3,3-hexafluoro-2-hydroxypropan-2-yl)-1,3-thiazol-2-yl]piperidin-4-yl]benzoic acid; Homo sapiens [Tang 2010]
- 2-[2-(1-methylpropyl)-5-propyl-1-[4-[2,2,2-trifluoro-1-hydroxy-1-(trifluoromethyl)ethyl]phenyl]-4,5-dihydro-1H-imidazol-5-yl]ethenone; Rattus norvegicus [Patel 2007]
- 2-[2-[4-(3,4-difluorophenyl)piperazin-1-yl]-1,3-thiazol-5-yl]-1,1,1,3,3,3-hexafluoropropan-2-ol; Homo sapiens [Tang 2010]
- 2-[2-[4-(3-aminophenyl)piperazin-1-yl]-1,3-thiazol-5-yl]-1,1,1,3,3,3-hexafluoropropan-2-ol; Homo sapiens [Tang 2010]
- 2-[2-[4-(3-chlorophenyl)piperazin-1-yl]-1,3-thiazol-5-yl]-1,1,1,3,3,3-hexafluoropropan-2-ol; Homo sapiens [Tang 2010]
- 2-[2-[4-(4-aminophenyl)piperazin-1-yl]-1,3-thiazol-5-yl]-1,1,1,3,3,3-hexafluoropropan-2-ol; Homo sapiens [Tang 2010]
- 2-[3-(4-hydroxyphenyl)-5-(4-methoxy-2-nitrophenyl)-4,5-dihydro-1H-pyrazol-1-yl]-1,3-thiazol-4(5H)-one; Homo sapiens [Jagdale 2017]
- 2-[3-(4-hydroxyphenyl)-5-(4-methoxyphenyl)-4,5-dihydro-1H-pyrazol-1-yl]-1,3-thiazol-4(5H)-one; Homo sapiens [Jagdale 2017]
- 2-[3-(4-hydroxyphenyl)-5-(thiophen-3-yl)-4,5-dihydro-1H-pyrazol-1-yl]-1,3-thiazol-4(5H)-one; Homo sapiens [Jagdale 2017]
- 2-[3-(4-hydroxyphenyl)-5-phenyl-4,5-dihydro-1H-pyrazol-1-yl]-1,3-thiazol-4(5H)-one; Homo sapiens [Jagdale 2017]
- 2-[4-(3,5-dimethylisoxazol-4-yl)phenyl]-1,1,1,3,3,3-hexafluoropropan-2-ol; Rattus norvegicus, Homo sapiens [Patel 2007, Li 2008]
- 2-[4-(5-amino-3-benzylisoxazol-4-yl)phenyl]-1,1,1,3,3,3-hexafluoropropan-2-ol; Homo sapiens [Li 2008]
- 2-[4-(5-amino-3-butylisoxazol-4-yl)phenyl]-1,1,1,3,3,3-hexafluoropropan-2-ol; Homo sapiens [Li 2008]
- 2-[4-(5-amino-3-ethylisoxazol-4-yl)phenyl]-1,1,1,3,3,3-hexafluoropropan-2-ol; Homo sapiens [Li 2008]
- 2-[4-(5-amino-3-furan-3-ylisoxazol-4-yl)phenyl]-1,1,1,3,3,3-hexafluoropropan-2-ol; Homo sapiens [Li 2008]
- 2-[4-(5-amino-3-phenylisoxazol-4-yl)phenyl]-1,1,1,3,3,3-hexafluoropropan-2-ol; Homo sapiens [Li 2008]
- 2-[4-(5-amino-3-pyridin-4-ylisoxazol-4-yl)phenyl]-1,1,1,3,3,3-hexafluoropropan-2-ol; Homo sapiens [Li 2008]
- 2-[4-[5-(1,1,1,3,3,3-hexafluoro-2-hydroxypropan-2-yl)-1,3-thiazol-2-yl]piperazin-1-yl]benzoic acid; Homo sapiens [Tang 2010]
- 2-[4-[5-amino-3-(1-methylethyl)isoxazol-4-yl]phenyl]-1,1,1,3,3,3-hexafluoropropan-2-ol; Homo sapiens [Li 2008]
- 2-[4-[5-amino-3-(4-methoxyphenyl)isoxazol-4-yl]phenyl]-1,1,1,3,3,3-hexafluoropropan-2-ol; Homo sapiens [Li 2008]
- 2-[4-[5-amino-3-(ethoxymethyl)isoxazol-4-yl]phenyl]-1,1,1,3,3,3-hexafluoropropan-2-ol; Homo sapiens [Li 2008]
- 2-[4-[5-amino-3-(trifluoromethyl)isoxazol-4-yl]phenyl]-1,1,1,3,3,3-hexafluoropropan-2-ol; Homo sapiens [Li 2008]
- 2-[5-(2,4-dibromophenyl)-3-(4-hydroxyphenyl)-4,5-dihydro-1H-pyrazol-1-yl]-1,3-thiazol-4(5H)-one; Homo sapiens [Jagdale 2017]
- 2-[5-(2,4-dinitrophenyl)-3-(4-hydroxyphenyl)-4,5-dihydro-1H-pyrazol-1-yl]-1,3-thiazol-4(5H)-one; Homo sapiens [Jagdale 2017]
- 2-[5-(3,4-difluorophenyl)-3-(4-hydroxyphenyl)-4,5-dihydro-1H-pyrazol-1-yl]-1,3-thiazol-4(5H)-one; Homo sapiens [Jagdale 2017]
- 2-[5-(3,5-dimethoxyphenyl)-3-(4-hydroxyphenyl)-4,5-dihydro-1H-pyrazol-1-yl]-1,3-thiazol-4(5H)-one; Homo sapiens [Jagdale 2017]
- 2-[5-(4-bromophenyl)-3-(4-hydroxyphenyl)-4,5-dihydro-1H-pyrazol-1-yl]-1,3-thiazol-4(5H)-one; Homo sapiens [Jagdale 2017]
- 2-[5-(4-nitrophenyl)-3-(4-hydroxyphenyl)-4,5-dihydro-1H-pyrazol-1-yl]-1,3-thiazol-4(5H)-one; Homo sapiens [Jagdale 2017]
- 2-[5-(furan-3-yl)-3-(4-hydroxy-3,5-dimethoxyphenyl)-4,5-dihydro-1H-pyrazol-1-yl]-1,3-thiazol-4(5H)-one; Homo sapiens [Jagdale 2017]
- 2-[5-(furan-3-yl)-3-(4-hydroxyphenyl)-4,5-dihydro-1H-pyrazol-1-yl]-1,3-thiazol-4(5H)-one; Homo sapiens [Jagdale 2017]
- 2-[5-(pyridin-2-yl)-3-(4-hydroxyphenyl)-4,5-dihydro-1H-pyrazol-1-yl]-1,3-thiazol-4(5H)-one; Homo sapiens [Jagdale 2017]
- 2-ethyl-N-[3-(1-methylethyl)-4-[4-[2,2,2-trifluoro-1-hydroxy-1-(trifluoromethyl)ethyl]phenyl]isoxazol-5-yl]hexanamide; Rattus norvegicus, Homo sapiens [Patel 2007, Li 2008]
- 2-methyl-1-[2-(1-methylpropyl)-1-[4-[2,2,2-trifluoro-1-hydroxy-1-(trifluoromethyl)ethyl]phenyl]-1H-imidazol-5-yl]propan-1-ol; Rattus norvegicus, Homo sapiens [Patel 2007, Li 2008]
- 2-methyl-3-[2-(1-methylethyl)-1-[4-[2,2,2-trifluoro-1-hydroxy-1-(trifluoromethyl)ethyl]phenyl]-1H-imidazol-5-yl]propanoic acid; Homo sapiens [Li 2008]
- 2-methyl-3-[2-(1-methylethyl)-1-[4-[2,2,2-trifluoro-1-hydroxy-1-(trifluoromethyl)ethyl]phenyl]-4,5-dihydro-1H-imidazol-5-yl]propanoic acid; Rattus norvegicus [Patel 2007]
- 2-methyl-N-(3-phenyl-4-[4-[2,2,2-trifluoro-1-hydroxy-1-(trifluoromethyl)ethyl]phenyl]isoxazol-5-yl)propanamide; Homo sapiens [Li 2008]
- 2-methyl-N-(3-pyridin-4-yl-4-[4-[2,2,2-trifluoro-1-hydroxy-1-(trifluoromethyl)ethyl]phenyl]isoxazol-5-yl)propanamide; Homo sapiens [Li 2008]
- 2-methyl-N-(5-methyl-4-[4-[2,2,2-trifluoro-1-hydroxy-1-(trifluoromethyl)ethyl]phenyl]isoxazol-3-yl)propanamide; Homo sapiens [Li 2008]
- 2-methyl-N-(pyridin-4-ylmethyl)-N-[5-[2,2,2-trifluoro-1-hydroxy-1-(trifluoromethyl)ethyl]-1,3-thiazol-2-yl]propanamide; Rattus norvegicus [Patel 2007]
- 2-methyl-N-[4-(1H-tetrazol-5-yl)butyl]-N-[4-[2,2,2-trifluoro-1-hydroxy-1-(trifluoromethyl)ethyl]phenyl]propanamide; Homo sapiens [Li 2008]
- 2-methyl-N-[4-(trifluoroacetyl)phenyl]propanamide; Rattus norvegicus [Wallace 2007]
- 2-methyl-N-propyl-N-[4-[2,2,2-trifluoro-1-hydroxy-1-(trifluoromethyl)ethyl]phenyl]propanamide; Homo sapiens [Li 2008]
- 2-phenoxy-N-[4-(2,2,2-trifluoro-1-hydroxy-1-trifluoromethylethyl)phenyl]acetamide; Homo sapiens [Cheng 2006a]
- 2-phenoxy-N-[4-(trifluoroacetyl)phenyl]acetamide; Rattus norvegicus [Wallace 2007]
- 2-phenoxy-N-[4-[2,2,2-trifluoro-1-hydroxy-1-(trifluoromethyl)ethyl]phenyl]acetamide; Homo sapiens [Li 2008]
- 3-((morpholine-4-carbonyl)-[4-(2,2,2-trifluoro-1-hydroxy-1-trifluoromethylethyl)phenyl]amino)propionic acid; Rattus norvegicus, Homo sapiens [Patel 2007, Cheng 2006a]
- 3-((morpholine-4-carbonyl)-[4-(2,2,2-trifluoro-1-hydroxy-1-trifluoromethylethyl)phenyl]amino)propionic acid methyl ester; Rattus norvegicus, Homo sapiens [Patel 2007, Cheng 2006a]
- 3-(1-methylethyl)-1-[[2-(1-methylethyl)-1-[4-[2,2,2-trifluoro-1-hydroxy-1-(trifluoromethyl)ethyl]phenyl]-1H-imidazol-5-yl]methyl]-1-(2-morpholin-4-ylethyl)urea; Homo sapiens [Li 2008]
- 3-(1-methylethyl)-N-[(2E)-3-phenylprop-2-en-1-yl]-4-[4-[2,2,2-trifluoro-1-hydroxy-1-(trifluoromethyl)ethyl]phenyl]isoxazole-5-carboxamide; Rattus norvegicus [Patel 2007]
- 3-(1-methylethyl)-N-pyridin-4-yl-4(4-[2,2,2-trifluoro-1-hydroxy-1-(trifluoromethyl)ethyl]phenyl)isoxazole-5-carboxamide; Rattus norvegicus [Patel 2007]
- 3-(2-methylpropyl)-1-propyl-1-[4-(trifluoroacetyl)phenyl]urea; Rattus norvegicus [Wallace 2007]
- 3-(5-amino-4-[4-[2,2,2-trifluoro-1-hydroxy-1-(trifluoromethyl)ethyl]phenyl]isoxazol-3-yl)propan-1-ol; Homo sapiens [Li 2008]
- 3-(5-amino-4-[4-[2,2,2-trifluoro-1-hydroxy-1-(trifluoromethyl)ethyl]phenyl]isoxazol-3-yl)propanoic acid; Homo sapiens [Li 2008]
- 3-[(morpholin-4-ylcarbonyl)[4-[2,2,2-trifluoro-1-hydroxy-1-(trifluoromethyl)ethyl]phenyl]amino]propanoic acid; Homo sapiens [Li 2008]
- 3-[1-[5-(1,1,1,3,3,3-hexafluoro-2-hydroxypropan-2-yl)-1,3-thiazol-2-yl]piperidin-4-yl]-N-methylbenzamide; Homo sapiens [Tang 2010]
- 3-[1-[5-(1,1,1,3,3,3-hexafluoro-2-hydroxypropan-2-yl)-1,3-thiazol-2-yl]piperidin-4-yl]benzamide; Homo sapiens [Tang 2010]
- 3-[1-[5-(1,1,1,3,3,3-hexafluoro-2-hydroxypropan-2-yl)-1,3-thiazol-2-yl]piperidin-4-yl]benzoic acid; Homo sapiens [Tang 2010]
- 3-[2-(1-methylethyl)-1-(4-[2,2,2-trifluoro-1-hydroxy-1-(trifluoromethyl)ethyl]phenyl)-4,5-dihydro-1H-imidazol-5-yl]propanoic acid; Rattus norvegicus [Patel 2007]
- 3-[2-(1-methylethyl)-1-[4-[2,2,2-trifluoro-1-hydroxy-1-(trifluoromethyl)ethyl]phenyl]-1H-imidazol-5-yl]propanoic acid; Homo sapiens [Li 2008]
- 3-[2-(1-methylpropyl)-1-[4-[2,2,2-trifluoro-1-hydroxy-1-(trifluoromethyl)ethyl]phenyl]-1H-imidazol-5-yl]propanoic acid; Homo sapiens [Li 2008]
- 3-[2-(1-methylpropyl)-1-[4-[2,2,2-trifluoro-1-hydroxy-1-(trifluoromethyl)ethyl]phenyl]-4,5-dihydro-1H-imidazol-5-yl]propanoic acid; Rattus norvegicus [Patel 2007]
- 3-[4-[5-(1,1,1,3,3,3-hexafluoro-2-hydroxypropan-2-yl)-1,3-thiazol-2-yl]piperazin-1-yl]-N-methylbenzamide; Homo sapiens [Tang 2010]
- 3-[4-[5-(1,1,1,3,3,3-hexafluoro-2-hydroxypropan-2-yl)-1,3-thiazol-2-yl]piperazin-1-yl]benzamide; Homo sapiens [Tang 2010]
- 3-[4-[5-(1,1,1,3,3,3-hexafluoro-2-hydroxypropan-2-yl)-1,3-thiazol-2-yl]piperazin-1-yl]benzoic acid; Homo sapiens [Tang 2010]
- 3-[4-[5-(1,1,1,3,3,3-hexafluoro-2-hydroxypropan-2-yl)-1,3-thiazol-2-yl]piperazin-1-yl]benzonitrile; Homo sapiens [Tang 2010]
- 3-[4-[5-(1,1,1,3,3,3-hexafluoro-2-hydroxypropan-2-yl)-1,3-thiazol-2-yl]piperidin-1-yl]benzamide; Homo sapiens [Tang 2010]
- 3-[4-carbamoyl-1-[5-(1,1,1,3,3,3-hexafluoro-2-hydroxypropan-2-yl)-1,3-thiazol-2-yl]piperidin-4-yl]benzoic acid; Homo sapiens [Tang 2010]
- 3-[[(5-methyl-4-[4-[2,2,2-trifluoro-1-hydroxy-1-(trifluoromethyl)ethyl]phenyl]isoxazol-3-yl)carbamoyl]amino]propanoic acid; Homo sapiens [Li 2008]
- 3-Bromopyruvate; Anser sp. [Buckner 1976]
- 3-Bromopyruvate (weak); Aix sponsa, Cairina moschata [Kim 1978b]
- 3-methyl-1-(2-phenylethyl)-1-[4-[2,2,2-trifluoro-1-hydroxy-1-(trifluoromethyl)ethyl]phenyl]urea; Homo sapiens [Li 2008]
- 3-nitrophenyl 3-[(2-methylpropyl)(phenylcarbonyl)amino]propaneperoxoyl-4-(trifluoroacetyl)benzamide; Rattus norvegicus [Wallace 2007]
- 3-phenyl-N-[4-(2,2,2-trifluoro-1-hydroxy-1-trifluoromethylethyl)phenyl]propionamide; Homo sapiens [Cheng 2006a]
- 3-phenyl-N-[4-[2,2,2-trifluoro-1-hydroxy-1-(trifluoromethyl)ethyl]phenyl]propanamide; Homo sapiens [Li 2008]
- 4-((morpholine-4-carbonyl)-[4-(2,2,2-trifluoro-1-hydroxy-1-trifluoromethylethyl)phenyl]amino)butyric acid methyl ester; Rattus norvegicus, Homo sapiens [Patel 2007, Cheng 2006a]
- 4-(2-amino-1,3-thiazol-4-yl)-7-[[5-(1,1,1,3,3,3-hexafluoro-2-hydroxypropan-2-yl)-1,3-thiazol-2-yl]sulfanyl]-2H-chromen-2-ol; Homo sapiens [Tang 2010]
- 4-(3-carboxyphenyl)-1-[5-(1,1,1,3,3,3-hexafluoro-2-hydroxypropan-2-yl)-1,3-thiazol-2-yl]piperidine-4-carboxylic acid; Homo sapiens [Tang 2010]
- 4-(4-fluorophenyl)-1-[5-(1,1,1,3,3,3-hexafluoro-2-hydroxypropan-2-yl)-1,3-thiazol-2-yl]piperidine-4-carboxylic acid; Homo sapiens [Tang 2010]
- 4-(5-amino-4-[4-[2,2,2-trifluoro-1-hydroxy-1-(trifluoromethyl)ethyl]phenyl]isoxazol-3-yl)phenol; Homo sapiens [Li 2008]
- 4-(trifluoroacetyl)-N-[3-(trifluoromethyl)phenyl]benzamide; Rattus norvegicus [Wallace 2007]
- 4-[1-[5-(1,1,1,3,3,3-hexafluoro-2-hydroxypropan-2-yl)-1,3-thiazol-2-yl]piperidin-4-yl]benzoic acid; Homo sapiens [Tang 2010]
- 4-[4-[5-(1,1,1,3,3,3-hexafluoro-2-hydroxypropan-2-yl)-1,3-thiazol-2-yl]piperazin-1-yl]benzoic acid; Homo sapiens [Tang 2010]
- 4-[4-[5-(1,1,1,3,3,3-hexafluoro-2-hydroxypropan-2-yl)-1,3-thiazol-2-yl]piperazin-1-yl]benzonitrile; Homo sapiens [Tang 2010]
- 4-carbamoyl-4-[4-[2,2,2-trifluoro-1-hydroxy-1-(trifluoromethyl)ethyl]phenyl]morpholin-4-ium; Homo sapiens [Li 2008]
- 4-cyano-N-[3-(1-methylethyl)-4-[4-[2,2,2-trifluoro-1-hydroxy-1-(trifluoromethyl)ethyl]phenyl]isoxazol-5-yl]benzamide; Homo sapiens [Li 2008]
- 4-cyano-N-[4-(trifluoroacetyl)phenyl]benzamide; Rattus norvegicus [Wallace 2007]
- 4-cyano-N-ethyl-N-[4-(1,1,1,3,3,3-hexafluoro-2-hydroxypropan-2-yl)phenyl]benzamide; Homo sapiens [Singh 2009]
- 4-cyano-N-ethyl-N-[4-(2,2,2-trifluoro-1-hydroxy-1-trifluoromethylethyl)phenyl]benzamide; Rattus norvegicus, Homo sapiens [Patel 2007, Cheng 2006a]
- 4-cyano-N-ethyl-N-[4-[2,2,2-trifluoro-1-hydroxy-1-(trifluoromethyl)ethyl]phenyl]benzamide; Homo sapiens [Li 2008]
- 4-cyclohexyl-1-[5-(1,1,1,3,3,3-hexafluoro-2-hydroxypropan-2-yl)-1,3-thiazol-2-yl]piperidine-4-carboxylic acid; Homo sapiens [Tang 2010]
- 4-cyclopropyl-1-[5-(1,1,1,3,3,3-hexafluoro-2-hydroxypropan-2-yl)-1,3-thiazol-2-yl]piperidine-4-carboxylic acid; Homo sapiens [Tang 2010]
- 5-((morpholine-4-carbonyl)-[4-(2,2,2-trifluoro-1-hydroxy-1-trifluoromethylethyl)phenyl]amino)pentanoic acid; Homo sapiens [Cheng 2006a]
- 5-((morpholine-4-carbonyl)-[4-(2,2,2-trifluoro-1-hydroxy-1-trifluoromethylethyl)phenyl]amino)pentanoic acid methyl ester; Rattus norvegicus, Homo sapiens [Patel 2007, Cheng 2006a]
- 5-(isobutyryl-[4-(2,2,2-trifluoro-1-hydroxy-1 trifluoromethylethyl)phenyl]amino)pentanoic acid methyl ester; Rattus norvegicus [Patel 2007]
- 5-(isobutyryl-[4-(2,2,2-trifluoro-1-hydroxy-1-trifluoromethylethyl)phenyl]amino)pentanoic acid; Rattus norvegicus, Homo sapiens [Patel 2007, Cheng 2006a]
- 5-(isobutyryl-[4-(2,2,2-trifluoro-1-hydroxy-1-trifluoromethylethyl)phenyl]amino)pentanoic acid methyl ester; Rattus norvegicus, Homo sapiens [Patel 2007, Cheng 2006a]
- 5-[(2-methylpropanoyl)[4-[2,2,2-trifluoro-1-hydroxy-1-(trifluoromethyl)ethyl]phenyl]amino]pentanoic acid; Homo sapiens [Li 2008]
- 5-[(morpholin-4-ylcarbonyl)[4-[2,2,2-trifluoro-1-hydroxy-1-(trifluoromethyl)ethyl]phenyl]amino]pentanoic acid; Homo sapiens [Li 2008]
- 5-[(morpholine-4-carbonyl)-[4-(2,2,2-trifluoro-1-hydroxy-1-trifluoromethyl-ethyl)-phenyl]-amino]-pentanoic acid methyl ester (30% inhibition at 0.08 mg/ml, 50% inhibition at approximately 0.16 mg/ml); Homo sapiens [Zhou 2009]
- 5-[[2-(1-methylethyl)-1-[4-[2,2,2-trifluoro-1-hydroxy-1-(trifluoromethyl)ethyl]phenyl]-1H-imidazol-5-yl]methoxy]pentanenitrile; Rattus norvegicus, Homo sapiens [Patel 2007, Li 2008]
- 5-[[4-(1,1,1,3,3,3-hexafluoro-2-hydroxypropan-2-yl)phenyl](2-methylpropanoyl)amino]pentanoic acid; Homo sapiens [Singh 2009]
- 5-[[4-(1,1,1,3,3,3-hexafluoro-2-hydroxypropan-2-yl)phenyl](morpholin-4-ylcarbonyl)amino]pentanoic acid; Homo sapiens [Singh 2009]
- 5-methyl-N-pyridin-4-yl-4-(4-[2,2,2-trifluoro-1-hydroxy-1-(trifluoromethyl)ethyl]phenyl)isoxazole-3-carboxamide; Rattus norvegicus [Patel 2007]
- 6-[[2-(1-methylethyl)-1-[4-[2,2,2-trifluoro-1-hydroxy-1-(trifluoromethyl)ethyl]phenyl]-1H-imidazol-5-yl]methoxy]hexanenitrile; Rattus norvegicus, Homo sapiens [Patel 2007, Li 2008]
- [(2-methylpropanoyl)[4-[2,2,2-trifluoro-1-hydroxy-1-(trifluoromethyl)ethyl]phenyl]amino]acetic acid; Homo sapiens [Li 2008]
- [[4-(1,1,1,3,3,3-hexafluoro-2-hydroxypropan-2-yl)phenyl](2-methylpropanoyl)amino]acetic acid; Homo sapiens [Singh 2009]
- Acetic anhydride (0.01 mg MCD is incubated with the 3fold excess of acetic anhydride leading to 70% loss of activity after 30 min); Rattus norvegicus [Nam 2006]
- acetyl-CoA; Bos taurus, Rattus norvegicus, Anser sp., Aix sponsa, Cairina moschata, Mycobacterium tuberculosis, Saccharopolyspora erythraea, Homo sapiens [Scholte 1973, Koeppen 1974, Buckner 1976, Kim 1978a, Kim 1978b, Kim 1978c, Kim 1979, Kolattukudy 1981, Hunaiti 1984, Ling 2016]
- acetyl-CoA (insensitive); Pseudomonas fluorescens [Kim 1979]
- ADP (inhibition at 2 mM); Rattus norvegicus [Wang 2007]
- Avidin (0.6 mg/ml, 11% inhibition); Anser sp. [Buckner 1976]
- Avidin (no inhibition); Rattus norvegicus, Mycobacterium tuberculosis [Kim 1978c, Kim 1979]
- butyryl-CoA; Saccharopolyspora erythraea [Hunaiti 1984]
- CBM-3001106; Mus musculus [Ussher 2016]
- CBM-301940 (0.01 mM, 85% inhibition); Rattus norvegicus [Wang 2007]
- CoA; Anser sp., Mycobacterium tuberculosis, Pseudomonas fluorescens, Saccharopolyspora erythraea [Buckner 1976, Kim 1979, Kolattukudy 1981, Hunaiti 1984]
- diisopropylfluorophosphate; Rattus norvegicus [Kim 1978c]
- EDTA (1 mM, 15% inhibition); Anser sp. [Buckner 1976]
- ethyl (2E)-3-(5-methyl-4-[4-[2,2,2-trifluoro-1-hydroxy-1-(trifluoromethyl)ethyl]phenyl]isoxazol-3-yl)prop-2-enoate; Homo sapiens [Li 2008]
- ethyl 2-(1-methylpropyl)-1-[4-[2,2,2-trifluoro-1-hydroxy-1-(trifluoromethyl)ethyl]phenyl]-1H-imidazole-4-carboxylate; Homo sapiens [Li 2008]
- ethyl 2-(1-methylpropyl)-1-[4-[2,2,2-trifluoro-1-hydroxy-1-(trifluoromethyl)ethyl]phenyl]-4,5-dihydro-1H-imidazole-4-carboxylate; Rattus norvegicus [Patel 2007]
- ethyl 2-methyl-3-[2-(1-methylethyl)-1-[4-[2,2,2-trifluoro-1-hydroxy-1-(trifluoromethyl)ethyl]phenyl]-1H-imidazol-5-yl]propanoate; Homo sapiens [Li 2008]
- ethyl 2-methyl-3-[2-(1-methylethyl)-1-[4-[2,2,2-trifluoro-1-hydroxy-1-(trifluoromethyl)ethyl]phenyl]-4,5-dihydro-1H-imidazol-5-yl]propanoate; Rattus norvegicus [Patel 2007]
- ethyl 2-pyridin-4-yl-1-(4-[2,2,2-trifluoro-1-hydroxy-1-(trifluoromethyl)ethyl]phenyl)-4,5-dihydro-1H-imidazole-4-carboxylate; Rattus norvegicus [Patel 2007]
- ethyl 2-pyridin-4-yl-1-[4-[2,2,2-trifluoro-1-hydroxy-1-(trifluoromethyl)ethyl]phenyl]-1H-imidazole-4-carboxylate; Homo sapiens [Li 2008]
- ethyl 3-[([5-[2,2,2-trifluoro-1-hydroxy-1-(trifluoromethyl)ethyl]-4,5-dihydroisoxazol-3-yl]carbonyl)amino]propanoate; Rattus norvegicus, Homo sapiens [Cheng 2006b, Li 2008]
- ethyl 4-[([5-[2,2,2-trifluoro-1-hydroxy-1-(trifluoromethyl)ethyl]-4,5-dihydroisoxazol-3-yl]carbonyl)amino]butanoate; Rattus norvegicus, Homo sapiens [Cheng 2006b, Li 2008]
- ethyl 5-methyl-4-[4-[2,2,2-trifluoro-1-hydroxy-1-(trifluoromethyl)ethyl]phenyl]isoxazole-3-carboxylate; Homo sapiens [Li 2008]
- ethyl [((5-[2,2,2-trifluoro-1-hydroxy-1-(trifluoromethyl)ethyl]-4,5-dihydroisoxazol-3-yl)carbonyl)amino]acetate; Rattus norvegicus [Cheng 2006b]
- ethyl [([5-[2,2,2-trifluoro-1-hydroxy-1-(trifluoromethyl)ethyl]-4,5-dihydroisoxazol-3-yl]carbonyl)amino]acetate; Homo sapiens [Li 2008]

References:
[Scholte 1973] Scholte, H.R. Liver malonyl-CoA decarboxylase (1973), Biochim. Biophys. Acta, 309, 457-465.
[Koeppen 1974] Koeppen, A.H.; Mitzen, E.J.; Ammoumi, A.A. Malonate metabolism in rat brain mitochondria (1974), Biochemistry, 13, 3589-3595.
[Buckner 1976] Buckner, J.S.; Kolattukudy, P.E.; Poulose, A.J. Purification and properties of malonyl-coenzyme A decarboxylase, a regulatory enzyme from the uropygial gland of goose (1976), Arch. Biochem. Biophys., 177, 539-551.
[Kim 1978a] Kim, Y.S.; Kolattukudy, P.E. Purification and properties of malonyl-CoA decarboxylase from rat liver mitochondria and its immunological comparison with the enzymes from rat brain, heart, and mammary gland (1978), Arch. Biochem. Biophys., 190, 234-246.
[Kim 1978b] Kim, Y.S.; Kolattukudy, P.E. Malonyl-CoA decarboxylase from the uropygial gland of waterfowl: purification, properties, immunological comparison, and role in regulating the synthesis of multimethyl-branched fatty acids (1978), Arch. Biochem. Biophys., 190, 585-597.
[Kim 1978c] Kim, Y.S.; Kolattukudy, P.E. Malonyl-CoA decarboxylase from the mammary gland of lactating rat. Purification, properties and subcellular localization (1978), Biochim. Biophys. Acta, 531, 187-196.
[Kim 1979] Kim, Y.S.; Kolattukudy, P.E.; Boos, A. Malonyl-CoA decarboxylase from Mycobacterium tuberculosis and Pseudomonas fluorescence (1979), Arch. Biochem. Biophys., 196, 543-551.
[Kolattukudy 1981] Kolattukudy, P.E.; Poulose, A.J.; Kim, Y.S. Malonyl-CoA decarboxylase from avian, mammalian, and microbial sources (1981), Methods Enzymol., 71, 150-163.
[Kawaguchi 1982] Kawaguchi, A.; Tomoda, H.; Nozoe, S.; Omura, S.; Okuda, S. Mechanism of action of cerulenin on fatty acid synthetase. Effect of cerulenin on iodoacetamide-induced malonyl-CoA decarboxylase (1982), J. Biochem., 92, 7-12.
[Hunaiti 1984] Hunaiti, A.R.; Kolattukudy, P.E. Malonyl-CoA decarboxylase from Streptomyces erythreus: purification, properties, and possible role in the production of erythromycin (1984), Arch. Biochem. Biophys., 229, 426-439.
[Young 2001] Young, M.E.; Goodwin, G.W.; Ying, J.; Guthrie, P.; Wilson, C.R.; Laws, F.A.; Taegtmeyer, H. Regulation of cardiac and skeletal muscle malonyl-CoA decarboxylase by fatty acids (2001), Am. J. Physiol. Endocrinol. Metab., 280, E471-479.
[Wang 2007] Wang, X.; Stanley, W.C.; Brunengraber, H.; Kasumov, T. Assay of the activity of malonyl-coenzyme A decarboxylase by gas chromatography-mass spectrometry (2007), Anal. Biochem., 363, 169-174.
[Patel 2007] Patel, M.R.; Talele, T.T. 3D-QSAR studies on malonyl coenzyme A decarboxylase inhibitors (2007), Bioorg. Med. Chem., 15, 4470-4481.
[Wallace 2007] Wallace, D.M.; Haramura, M.; Cheng, J.F.; Arrhenius, T.; Nadzan, A.M. Novel trifluoroacetophenone derivatives as malonyl-CoA decarboxylase inhibitors (2007), Bioorg. Med. Chem. Lett., 17, 1127-1130.
[Cheng 2006a] Cheng, J.F.; Chen, M.; Wallace, D.; Tith, S.; Haramura, M.; Liu, B.; Mak, C.C.; Arrhenius, T.; Reily, S.; Brown, S.; Thorn, V.; Harmon, C.; Barr, R.; Dyck, J.R.; Lopaschuk, G.D.; Nadzan, A.M. Synthesis and structure-activity relationship of small-molecule malonyl coenzyme A decarboxylase inhibitors (2006), J. Med. Chem., 49, 1517-1525.
[Cheng 2006b] Cheng, J.F.; Huang, Y.; Penuliar, R.; Nishimoto, M.; Liu, L.; Arrhenius, T.; Yang, G.; Oleary, E.; Barbosa, M.; Barr, R.; Dyck, J.R.; Lopaschuk, G.D.; Nadzan, A.M. Discovery of potent and orally available malonyl-CoA decarboxylase inhibitors as cardioprotective agents (2006), J. Med. Chem., 49, 4055-4058.
[Nam 2006] Nam, H.W.; Lee, G.Y.; Kim, Y.S. Mass spectrometric identification of K210 essential for rat malonyl-CoA decarboxylase catalysis (2006), J. Proteome Res., 5, 1398-1406.
[Li 2008] Li, J.; Lei, B.; Liu, H.; Li, S.; Yao, X.; Liu, M.; Gramatica, P. QSAR study of malonyl-CoA decarboxylase inhibitors using GA-MLR and a new strategy of consensus modeling (2008), J. Comput. Chem., 29, 2636-2647.
[Singh 2009] Singh, P.; Kumar, R.; Sharma, B.; Prabhakar, Y. Topological descriptors in modeling malonyl coenzyme A decarboxylase inhibitory activity: N-alkyl-N-(1,1,1,3,3,3-hexafluoro-2-hydroxypropylphenyl) amide derivatives (2009), J. Enzyme Inhib. Med. Chem., 24, 77-85.
[Zhou 2009] Zhou, W.; Tu, Y.; Simpson, P.J.; Kuhajda, F.P. Malonyl-CoA decarboxylase inhibition is selectively cytotoxic to human breast cancer cells (2009), Oncogene, 28, 2979-2987.
[Tang 2010] Tang, H.; Yan, Y.; Feng, Z.; de Jesus, R.K.; Yang, L.; Levorse, D.A.; Owens, K.A.; Akiyama, T.E.; Bergeron, R.; Castriota, G.A.; Doebber, T.W.; Ellsworth, K.P.; Lassman, M.E.; Li, C.; Wu, M.S.; Zhang, B.B.; Chapman, K.T.; Mills, S.G.; Berger, J.P.; Pasternak, A. Design and synthesis of a new class of malonyl-CoA decarboxylase inhibitors with anti-obesity and anti-diabetic activities (2010), Bioorg. Med. Chem. Lett., 20, 6088-6092.
[Ussher 2016] Ussher, J.R.; Fillmore, N.; Keung, W.; Zhang, L.; Mori, J.; Sidhu, V.K.; Fukushima, A.; Gopal, K.; Lopaschuk, D.G.; Wagg, C.S.; Jaswal, J.S.; Dyck, J.R.; Lopaschuk, G.D. Genetic and pharmacological inhibition of malonyl CoA decarboxylase does not exacerbate age-related insulin resistance in mice (2016), Diabetes, 65, 1883-1891 .
[Jagdale 2017] Jagdale, D.; Ramaa, C. Design, synthesis and in vitro evaluation of some small molecules malonyl CoA decarboxylase inhibitors containing pyrazoline scaffold and study of their binding interactions with malonyl CoA decarboxylase via preliminary docking simulation (2017), Med. Chem. Res., 26, 2127-2140 .
[Ling 2016] Ling, B.; Liu, Y.; Li, X.; Wang, Z.; Bi, S. Identification of the active site of human mitochondrial malonyl-coenzyme A decarboxylase A combined computational study (2016), Proteins, 84, 792-802 .